LysR family transcriptional regulator, positive regulator for ilvC
KEGG ortholog K02521
Symbol: ilvY

## Functional classification
* KEGG Orthology (KO) > Brite Hierarchies > Protein families: genetic information processing > Transcription factors
* Transcription factors > Prokaryotic type > Helix-turn-helix > LysR family

## Genes in model organisms
* Escherichia coli K-12 MG1655: ilvY

## Cross-references
* COG: COG0583
